MNXR161449: Phospholipid: diacylglycerol acyltransferase (16:1(9Z)/14:0/18:2(9Z,12Z))

Reaction: 1,2-Diacyl-sn-glycerol(16:1(9Z)/14:0) (MNXM1091519) + Phosphatidylethanolamine(20:5(5Z,8Z,11Z,14Z,17Z)/18:2(9Z,12Z)) (MNXM1093904) = 1-20:5(5Z,8Z,11Z,14Z,17Z)-2-lysophosphatidylethanolamine (MNXM1091657) + Triacylglycerol (16:1(9Z)/14:0/18:2(9Z,12Z)) (MNXM1094188)
Not balanced or not checked.
Compounds:
- 1,2-Diacyl-sn-glycerol(16:1(9Z)/14:0) (MNXM1091519; biggM:12dgr1619Z140)
- Phosphatidylethanolamine(20:5(5Z,8Z,11Z,14Z,17Z)/18:2(9Z,12Z)) (MNXM1093904; biggM:pe205n3182n6)
- 1-20:5(5Z,8Z,11Z,14Z,17Z)-2-lysophosphatidylethanolamine (MNXM1091657; biggM:1agpe205)
- Triacylglycerol (16:1(9Z)/14:0/18:2(9Z,12Z)) (MNXM1094188; biggM:tag1619Z140182n6)

The same reaction in each source database:
- BiGG PLDAGAT_HDE_MYRS_LNA_PE_15_c (Phospholipid: diacylglycerol acyltransferase (16:1(9Z)/14:0/18:2(9Z,12Z))): 1-20:5(5Z,8Z,11Z,14Z,17Z)-2-lysophosphatidylethanolamine + Triacylglycerol (16:1(9Z)/14:0/18:2(9Z,12Z)) = 1,2-Diacyl-sn-glycerol(16:1(9Z)/14:0) + Phosphatidylethanolamine(20:5(5Z,8Z,11Z,14Z,17Z)/18:2(9Z,12Z))
